SDHA: innate immunity interactions
Curated in InnateDB. Organism: Homo sapiens.

ADRB2 physically associates with SDHA (physical association). coimmunoprecipitation, epithelial cell, embryonic kidney cell line, PMID 23798571